Text mining of the figure suggests these Homo sapiens genes: C2, CP, GAL, TLR2

Caption: The killing of E. hitolytica trophozoites by macrophages is mainly mediated by nitric oxide, derived from L-arginine by nitric oxide synthase (NOS). NO could inhibit amebic cysteine proteinases (CP) and alcohol dehydrogenase 2 (ADH2), the critical enzymes conferring virulence of E. histolytica. The arginase activity was detected in E. histolytica, which putatively converts L-arginine into L-ornithine, in turn limiting NO production by macrophage NOS. Prostaglandin E2 (PGE2) is an immunoregulatory molecule produced by cyclooxygenase (COX) in ameba or ameba-exposed macrophages. By activating cAMP-PKA pathway, PGE2 suppress macrophage effector functions by inhibiting PKC-mediated MHC-II expression and TNF-α production, while favoring IL-10 production. Monocyte Locomotion Inhibitory Factor (MLIF) produced by ameba may suppress macrophage functions in a manner similar to PGE2. Amebic lipophosphoglycan (LPG) might downregulate TLR2 expression on macrophages, thus control the effector mechanisms triggered through TLR2 signaling.
Paper: Crosstalk at the initial encounter: Interplay between host defense and ameba survival strategies. Xiaoti Guo, et al. Curr Opin Immunol. ;19(4):376-384. PMC2679172, Fig. 1
Pathway figure: Crosstalk at the initial encounter: Interplay between host defense and ameba survival strategies
